Ulk1 (unc-51 like autophagy activating kinase 1)
Rattus norvegicus, PhosphoSitePlus regulatory sites

Protein type: Autophagy; EC 2.7.11.1; KINASE; Kinase, protein; Protein kinase, Other; Protein kinase, Ser/Thr (non-receptor)
UniProt: NP_001101811

Modified sites with a known effect (3):
- S317 phosphorylation: SHLASPPsLGEMPQL | process: autophagy, induced | PMID 33571535; 37009319
- S555 phosphorylation: GLGCRLHsAPNLSDF | process: autophagy, induced | PMID 37009319; 37797916
- S757 phosphorylation: PVVFTVGsPPSGTTP | process: autophagy, inhibited | PMID 33473012; 33571535; 37797916
